Equation: [(1->2)-beta-D-glucosyl](n)(in) + ATP + H2O = [(1->2)-beta-D-glucosyl](n)(out) + ADP + phosphate + H(+)
Left side:
- [(1->2)-beta-D-glucosyl](n) (inside): POLYMER:11881; formula H2O(C6H10O5)n, charge (0)(0)n; polymer of CHEBI:27517
- ATP [ATP(4−)]: CHEBI:30616; formula C10H12N5O13P3, charge -4; SMILES Nc1ncnc2c1ncn2[C@@H]1O[C@H](COP(=O)([O-])OP(=O)([O-])OP(=O)([O-])[O-])[C@@H](O)[C@H]1O
- H2O [water]: CHEBI:15377; formula H2O, charge 0; SMILES O
Right side:
- [(1->2)-beta-D-glucosyl](n) (outside): POLYMER:11881; formula H2O(C6H10O5)n, charge (0)(0)n; polymer of CHEBI:27517
- ADP [ADP(3−)]: CHEBI:456216; formula C10H12N5O10P2, charge -3; SMILES Nc1ncnc2c1ncn2[C@@H]1O[C@H](COP(=O)([O-])OP(=O)([O-])[O-])[C@@H](O)[C@H]1O
- phosphate [hydrogenphosphate]: CHEBI:43474; formula HO4P, charge -2; SMILES O=P([O-])([O-])O
- H(+) [hydron]: CHEBI:15378; formula H, charge 1; SMILES [H+]
Status: approved, transport across a membrane, chemically balanced.

Enzymes curated in Swiss-Prot (23 proteins, 23 organisms):
- Agrobacterium fabrum (strain C58 / ATCC 33970) (Agrobacterium tumefaciens (strain C58)): ndvA (P0A2V0; by sequence model)
- Agrobacterium tumefaciens: ndvA (P0A2V1; by sequence model)
- Bartonella bacilliformis: ndvA (P70864; by sequence model)
- Bartonella bacilliformis (strain ATCC 35685 / KC583 / Herrer 020/F12,63): ndvA (A1USS5; by sequence model)
- Bartonella henselae (strain ATCC 49882 / DSM 28221 / CCUG 30454 / Houston 1) (Rochalimaea henselae): ndvA (Q6G2Z5; by sequence model)
- Bartonella quintana (strain Toulouse) (Rochalimaea quintana): ndvA (Q6FZF2; by sequence model)
- Bradyrhizobium diazoefficiens (strain JCM 10833 / BCRC 13528 / IAM 13628 / NBRC 14792 / USDA 110): ndvA (Q89UT8; by sequence model)
- Brucella abortus (strain 2308): ndvA (Q2YQ73; by sequence model)
- Brucella abortus biovar 1 (strain 9-941): ndvA (P0C529; by sequence model)
- Brucella melitensis biotype 1 (strain ATCC 23456 / CCUG 17765 / NCTC 10094 / 16M): ndvA (Q8YH20; by sequence model)
- Brucella suis biovar 1 (strain 1330): ndvA (Q8G0T8; by sequence model)
- Gillisella vitis (Agrobacterium vitis): ndvA (Q71ED1; by sequence model)
- Mesorhizobium japonicum (strain LMG 29417 / CECT 9101 / MAFF 303099) (Mesorhizobium loti (strain MAFF 303099)): ndvA (Q983H5; by sequence model)
- Nitrobacter hamburgensis (strain DSM 10229 / NCIMB 13809 / X14): ndvA (Q1QH37; by sequence model)
- Nitrobacter winogradskyi (strain ATCC 25391 / DSM 10237 / CIP 104748 / NCIMB 11846 / Nb-255): ndvA (Q3SP57; by sequence model)
- Rhizobium etli (strain ATCC 51251 / DSM 11541 / JCM 21823 / NBRC 15573 / CFN 42): ndvA (Q2K342; by sequence model)
- Rhizobium johnstonii (strain DSM 114642 / LMG 32736 / 3841) (Rhizobium leguminosarum bv. viciae): ndvA (Q1MAB5; by sequence model)
- Rhizobium meliloti (strain 1021) (Ensifer meliloti) (Sinorhizobium meliloti): ndvA (P18767; by sequence model)
- Rhodopseudomonas palustris (strain ATCC BAA-98 / CGA009): ndvA (Q6N1Y7; by sequence model)
- Rhodopseudomonas palustris (strain BisA53): ndvA (Q07QX6; by sequence model)
- Rhodopseudomonas palustris (strain BisB18): ndvA (Q20Z38; by sequence model)
- Rhodopseudomonas palustris (strain BisB5): ndvA (Q13BH6; by sequence model)
- Rhodopseudomonas palustris (strain HaA2): ndvA (Q2J0F4; by sequence model)

Literature: PMID:3042754

Enzyme classification: EC 7.5.2.3, ABC-type beta-glucan transporter
Gene Ontology function: GO:0015441 ABC-type beta-glucan transporter activity
Cross-references: MetaCyc 3.6.3.42-RXN
Rhea entry RHEA:18453.
